Organism: Deinococcus radiodurans (strain ATCC 13939 / DSM 20539 / JCM 16871 / CCUG 27074 / LMG 4051 / NBRC 15346 / NCIMB 9279 / VKM B-1422 / R1)

Sub-pathway: acetyl-CoA from acetate
Step 1 of 2: Acetate kinase, gene ackA (DR_2602), UniProt Q9RR92, EC 2.7.2.1
  acetate + ATP = acetyl phosphate + ADP [RHEA:11352]
  Cofactors: Mg(2+), Mn(2+)
  Location: Cytoplasm
  Evidence for the pathway: by sequence model
Step 2 of 2: Phosphate acetyltransferase, gene pta (DR_0073), UniProt Q9RY77, EC 2.3.1.8
  acetyl-CoA + phosphate = acetyl phosphate + CoA [RHEA:19521]
  Location: Cytoplasm

Pathway: acetyl-CoA biosynthesis (metabolic intermediate biosynthesis) in Deinococcus radiodurans (strain ATCC 13939 / DSM 20539 / JCM 16871 / CCUG 27074 / LMG 4051 / NBRC 15346 / NCIMB 9279 / VKM B-1422 / R1).
